A drug group

[Class]
* Anti-inflammatory
* DG01955  Corticosteroid
* DG02068  Glucocorticoid
* Metabolizing enzyme substrate
* DG01633  CYP3A/CYP3A4 substrate
* DG02913  CYP3A4 substrate

The drug group described above: Mometasone
KEGG drug group DG00419

[Members]
* D08227  Mometasone (INN)
* D00690  Mometasone furoate (JAN/USP)  <JP/US>
* D03325  Mometasone furoate hydrate (JAN)  <JP/US>

[Comment]
* ATC code: D07AC13 D07XC03 R01AD09 R03BA07
